6-(alpha-D-Glucosaminyl)-1D-myo-inositol 1,2-cyclic phosphate
KEGG compound C16070

Properties:
* Formula: C12H22NO12P
* Exact mass: 403.0880
* Mol weight: 403.28

Reactions:
* 6-(alpha-D-Glucosaminyl)-1-phosphatidyl-1D-myo-inositol <=> 6-(alpha-D-Glucosaminyl)-1D-myo-inositol 1,2-cyclic phosphate + 1,2-Diacyl-sn-glycerol (R07635, EC 4.6.1.14)

Cross-references:
* CAS: 140391-24-8
* PubChem: 47205380
* ChEBI: 52426
* NIKKAJI: J469.315I
